Organism: Clostridium perfringens (strain 13 / Type A)
Category: Drug Action

Description:
Phenoxymethylpenicillin is a penicillin antibiotic used to prevent and treat mild to moderately severe infections in the respiratory tract, skin, and soft tissues. Phenoxymethylpenicillin is a narrow spectrum antibiotic also commonly referred to as Penicillin V or Penicillin VK. It is a phenoxymethyl analog of Penicillin G, or benzylpenicillin. An orally active naturally penicillin, phenoxymethylpenicillin is used to treat mild to moderate infections in the respiratory tract, skin, and soft tissues caused by penicillin G¬-sensitive microorganisms. Phenoxymethylpenicillin has also be used in some cases as prophylaxis against susceptible organisms. Phenoxymethylpenicillin may be used for the treatment of: 1) mild to moderate infections of the upper respiratory tract, scarlet fever, and mild erysipelas caused by Streptococcus without bacteremia 2) Mild to moderately severe infections of the respiratory tract caused by Pneumococcus 3) Mild infections of the skin and soft tissues caused by penicillin G-sensitive Staphylococcus 4) Mild to moderately severe infections of the oropharynx caused by Fusospirochetosis, including Vincent’s gingivitis and pharyngitis, usually respond to oral penicillin therapy. It is used off-label as prophylaxis against bacterial endocarditis in patients with congenital heart disease or rheumatic or other acquired valvular heart disease when they undergo dental procedures and surgical procedures of the upper respiratory tract. Phenoxymethylpenicillin inhibits penicillin binding proteins. Penicillin binding proteins are responsible for glycosyltransferase and transpeptidase reactions that lead to cross-linking of D-alanine and D-aspartic acid in bacterial cell walls. Inhibition of this protein leads to upregulation of autolytic enzymes and inhibition of cell wall synthesis. Phenoxymethylpenicillin is bactericidal and therefore kills off the bacteria that it affects.

Compounds and other labels in the diagram:
D-Alanine; D-Aspartic acid; diphosphate; Penicillin; Penicillin V

References:
PMID 31751071, PMID 31855361, PMID 29126136

Pathway: Phenoxymethylpenicillin Action Pathway (New) (PW126772)